MNXR108693: reaction in the MetaNetX namespace

Reaction: 2 Fe(3+) + Apotransferrin = Transferrin[Fe(III)]2
Not balanced or not checked.

The same reaction in each source database:
- KEGG R04155: Transferrin[Fe(III)]2 <=> Apotransferrin + 2 Fe3+
- ModelSEED rxn39447: Transferrin[Fe(III)]2 = 2 Fe+3 + Apotransferrin
